Curated chemical-gene interactions, Comparative Toxicogenomics Database
Organism: Cricetulus griseus

Interactions in context:
- FANCG gene mutant form results in increased susceptibility to the compound (PMID 11751423)

Compound: Melphalan (MeSH D008558)
